Organism: Homo sapiens
Source: PhosphoSitePlus kinase-substrate dataset
Notation: residue and position, then seven residues on each side, with modifiable residues in lower case

Substrates (2):
- EGFR (epidermal growth factor receptor): T678 RHIVRKRtLRRLLQE (in vitro)
- CLIP1 (CAP-Gly domain containing linker protein 1): S312 AsLKRsPsAssLsSM (in vitro)

Kinase: PKN3 (protein kinase N3)
